Relations of Homo sapiens D-tagatose in Recon X, through Pathway Commons
Pathway Commons derived these pairs by rule from the database's reactions. Any PMIDs belong to those reactions, and may not test the pair.

D-tagatose is used to produce D-Tagatose 1-phosphate [PMID 2996495, 6284103, 6298387].